Pathway figure: Brief overview of relationship between different antioxidant pathways in C. albicans
Paper: A Roadmap to Chemically Reactive Species: how diverse oxidants affect Candida albicans and other fungi. Kara A. Swenson, et al. Microbiol Mol Biol Rev. 2025 Dec 18;89(4). PMC12713398, F6
Candidate Homo sapiens genes, from OCR of the figure and alias matching: GAPDH, GPX3, CAP1

Caption: RS inhibit histidine kinases (HKs), which inactivates Ypd1 and enables Ssk1 to start a protein kinase signaling cascade that activates the Hog1 protein kinase. Hog1 plays a major role in regulating numerous stress responses, including activation of gene expression. The response-regulator protein Skn7 also induces genes that promote stress resistance. The Cap1 transcription factor is kept out of the nucleus it contains a nuclear export signal (NE). RS oxidize Gpx3, which then forms a disulfide bond with Cap1 that is subsequently resolved by formation of an intramolecular disulfide bond in Cap1 that masks its nuclear export signal. This enables Cap1 accumulate in the nucleus where it upregulates a wide array of antioxidant genes. RS activate the pentose phosphate pathway (PPP), which increases the level of NADPH in cells to meet the elevated demand for this key source of reducing potential that is used by many different antioxidant pathways. RS activate the PPP by oxidizing a cysteine residue in the active site of the enzyme glyceraldehyde-3-phosphate dehydrogenase (GAPDH) which blocks glycolysis
